Demethyl-desacetyl-rifamycin S
KEGG compound C14724

[Properties]
Formula: C34H41NO11
Exact mass: 639.2680
Mol weight: 639.69

[Reactions]
Rifamycin W-hemiacetal <=> Demethyl-desacetyl-rifamycin S (R06994)
Rifamycin Z <=> Demethyl-desacetyl-rifamycin S (R06995)
Demethyl-desacetyl-rifamycin S <=> 27-O-Demethyl-25-O-desacetylrifamycin SV (R06996)

[Pathways]
Biosynthesis of ansamycins (map01051)
Biosynthesis of secondary metabolites (map01110)

[Cross-references]
PubChem: 17395723
ChEBI: 34669
J-GLOBAL: J2.788.868B
